MNXR169860: reaction in the MetaNetX namespace

Reaction: NADH (MNXM10) + H(+) (MNXM1) + 3-dehydro-4-O-phospho-D-erythronate (MNXM483976) = 4-phospho-D-erythronate (MNXM1407) + NAD(+) (MNXM8)
Mass and charge balanced.
Compounds:
- NADH (MNXM10; chebi:57945), C21H27N7O14P2, charge -2, SMILES NC(=O)C1=CN([C@@H]2O[C@H](COP(=O)([O-])OP(=O)([O-])OC[C@H]3O[C@@H](N4C=NC5=C4N=CN=C5N)[C@H](O)[C@@H]3O)[C@@H](O)[C@H]2O)C=CC1
- H(+) (MNXM1; mnx:PROTON), H, charge 1, SMILES [H+]
- 3-dehydro-4-O-phospho-D-erythronate (MNXM483976; chebi:136593), C4H4O8P, charge -3, SMILES O=C([O-])[C@H](O)C(=O)COP(=O)([O-])[O-]
- 4-phospho-D-erythronate (MNXM1407; chebi:58766), C4H6O8P, charge -3, SMILES O=C([O-])[C@H](O)[C@H](O)COP(=O)([O-])[O-]
- NAD(+) (MNXM8; chebi:57540), C21H26N7O14P2, charge -1, SMILES NC(=O)C1=CC=C[N+]([C@@H]2O[C@H](COP(=O)([O-])OP(=O)([O-])OC[C@H]3O[C@@H](N4C=NC5=C4N=CN=C5N)[C@H](O)[C@@H]3O)[C@@H](O)[C@H]2O)=C1

The same reaction in each source database:
- MetaCyc RXN-18598: 4-phospho-D-erythronate + NAD+ => 3-dehydro-4-phospho-D-erythronate + NADH + H+
- Rhea 52412: 4-phospho-D-erythronate + NAD(+) = 3-dehydro-4-O-phospho-D-erythronate + NADH + H(+)
- ModelSEED rxn47376: NAD + 4-Phosphoerythronate = NADH + H+ + (2R)-2-hydroxy-3-oxo-4-(phosphonatooxy)butanoate
